MNXR168066: reaction in the MetaNetX namespace

Reaction: hexanoyl-[ACP] + carboxyacetyl-[acyl-carrier protein] = 3-oxooctanoyl-[ACP] + holo-[ACP] + CO2
Not balanced or not checked.
Compounds:
- hexanoyl-[ACP] (MNXM1091243; rheaG:9632)
- carboxyacetyl-[acyl-carrier protein] (MNXM731937; chebi:17330), C3H3O3S*, charge 0, SMILES [*]SC(=O)CC(=O)O
- 3-oxooctanoyl-[ACP] (MNXM1091244; rheaG:9633)
- holo-[ACP] (MNXM1091285; rheaG:9685)
- CO2 (MNXM13; chebi:16526), CO2, charge 0, SMILES O=C=O

The same reaction in each source database:
- Rhea 41836: hexanoyl-[ACP] + malonyl-[ACP] + H(+) = 3-oxooctanoyl-[ACP] + holo-[ACP] + CO2
